Regulated entity: JNK
Type: protein family
Organism: Homo sapiens
Identifier: SIGNOR-PF15
Members: MAPK8, MAPK9, MAPK10

Curated causal relations that act on it:
1. 3b (ORF3b protein, Severe acute respiratory syndrome-related coronavirus) up-regulates the activity of JNK (protein family) (indirect).
  Evidence (PMID 21561061; Homo sapiens): An enhanced phosphorylation of JNK and MEK4 was observed in cells expressing 3b ascompared to control cells expressing GFP
2. ANXA3 (Annexin A3) up-regulates the activity of JNK (protein family) (indirect).
  Evidence (PMID 26095609; Homo sapiens): ANXA3 Induces a Feed-Forward Loop that Is Mediated by the MKK4/JNK Signaling Cascade. To substantiate the importance of the JNK/AP-1 pathway in ANXA3-driven HCC, we performed rescue experiments using the JNK-specific inhibitor (JNKi) SP600125. JNKi suppressed the oncogenic properties conferred by ANXA3 overexpression, as evidenced by the diminished abilities of HCC cells to form colonies, migrate, invade, induce angiogenesis, form hepatospheres, and resist apoptosis and chemotherapy (Figures 6F–6J). Interestingly, treatment of parental HCC cells or HCC cells overexpressing ANXA3 with JNKi resulted in not only a reduction in JNK activity and modulation of downstream target genes (c-MYC and p21) but also a marked decrease in ANXA3 expression, suggesting that ANXA3 induces a feed-forward loop that is mediated by MKK4/JNK signaling (Figures 6K–6L).
3. LMP1 (Latent membrane protein 1, Human herpesvirus 4 strain B95-8) up-regulates the activity of JNK (protein family) (indirect).
  Evidence (PMID 26428373; Homo sapiens): AP1 is a dimeric transcription factor composed of members of the Jun and Fos protooncoprotein families. AP1 was found induced by LMP1 through the JNK signaling cascade, involving JNK1-mediated phosphorylation and activation of c-Jun. JNK1 activation critically relies on CTAR2 and its P379VQLSYY motif. It has long been unclear which signaling mediators at CTAR2 are involved in JNK activation.
4. N (Nucleoprotein, Severe acute respiratory syndrome-related coronavirus) up-regulates the activity of JNK (protein family) (indirect).
  Evidence (PMID 15294014; Chlorocebus aethiops): Furthermore, N expression up-regulated the activity of stress-activated protein kinases, namely the JNK and p38 MAPK pathways.
5. TNFRSF17 (Tumor necrosis factor receptor superfamily member 17) up-regulates JNK (protein family) (indirect).
  Evidence (PMID 10903733; Homo sapiens; inferred from 70% of family members): Overexpression of bcma activates jnk
6. MAPK8IP3 (C-Jun-amino-terminal kinase-interacting protein 3) up-regulates JNK (protein family) by binding.
  Evidence (PMID 15767678; Homo sapiens; inferred from 70% of family members): The c-jun nh2-terminal kinase (jnk)-interacting protein (jip) group of scaffold proteins (jip1, jip2, and jip3) can interact with components of the jnk signaling pathway and potently activate jnk.
7. TAB1 (TGF-beta-activated kinase 1 and MAP3K7-binding protein 1) up-regulates JNK (protein family) by binding.
  Evidence (PMID 25290089; Homo sapiens): The irak1/traf6 complex can also activate jnk and p38 signalling through assembly of a catalytically active tab2-tab3-tak1 complex.
8. TAB2 (TGF-beta-activated kinase 1 and MAP3K7-binding protein 2) up-regulates JNK (protein family) by binding.
  Evidence (PMID 25290089; Homo sapiens): The irak1/traf6 complex can also activate jnk and p38 signalling through assembly of a catalytically active tab2-tab3-tak1 complex.
9. TAB3 (TGF-beta-activated kinase 1 and MAP3K7-binding protein 3) up-regulates JNK (protein family) by binding.
  Evidence (PMID 25290089; Homo sapiens): The irak1/traf6 complex can also activate jnk and p38 signalling through assembly of a catalytically active tab2-tab3-tak1 complex.
10. IL1R1 (Interleukin-1 receptor type 1) up-regulates the activity of JNK (protein family) by phosphorylation.
  Evidence (PMID 9625767; Homo sapiens, macrophage; inferred from 70% of family members): Il-1 binding to its receptor triggers a cascade of signaling events, including activation of the stress-activated mitogen-activated protein (map) kinases, c-jun nh2-terminal kinase (jnk) and p38 map kinase, as well as transcription factor nuclear factor kappab (nf-kappab
11. MAP2K4 (Dual specificity mitogen-activated protein kinase kinase 4) up-regulates the activity of JNK (protein family) by phosphorylation.
  Evidence (PMID 11062067; Homo sapiens): Here we report that mkk4 shows a striking preference for the tyrosine residue (tyr-185), and mkk7 a striking preference for the threonine residue (thr-183) in three sapk1/jnk1 isoforms tested (jnk1 alpha 1, jnk2 alpha 2 and jnk3 alpha 1).
  Evidence (PMID 21561061; Homo sapiens, HuH-7 cell): Activation of JNK pathway components in 3b-expressing cells was assessed by analyzing levels of active phosphorylated formsof JNK and its upstream kinase MEK4. An enhanced phosphor-ylation of JNK and MEK4 was observed in cells expressing 3b ascompared to control cells expressing GFP
  Evidence (PMID 8974401; Homo sapiens, COS-7 cell): A MAP kinase kinase kinase (MAPKKK), termed ASK1, was identified that activated two different subgroups of MAP kinase kinases (MAPKK), SEK1 (or MKK4) and MKK3/MAPKK6 (or MKK6), which in turn activated stress-activated protein kinase (SAPK, also known as JNK; c-Jun amino-terminal kinase) and p38 subgroups of MAP kinases, respectively.
12. MAP2K7 (Dual specificity mitogen-activated protein kinase kinase 7) up-regulates the activity of JNK (protein family) by phosphorylation.
  Evidence (PMID 11062067; Homo sapiens): Here we report that MKK4 shows a striking preference for the tyrosine residue (Tyr-185), and MKK7 a striking preference for the threonine residue (Thr-183) in three SAPK1/JNK1 isoforms tested (JNK1 alpha 1, JNK2 alpha 2 and JNK3 alpha 1).
13. S1PR3 (Sphingosine 1-phosphate receptor 3) up-regulates the activity of JNK (protein family) by phosphorylation.
  Evidence (PMID 42017444; Homo sapiens, PANC-1 cell): Sphingosine-1-Phosphate Transcriptionally Upregulates MALL to Trigger Amoeboid Transition. To elucidate the downstream signaling events, we established that S1P acts through the S1PR3–JNK–JUN pathway to drive transcriptional upregulation of MALL. S1PR3 depletion significantly diminished S1P-induced JNK activation and MALL upregulation, establishing S1PR3 as the primary receptor mediating S1P effects on cancer cell motility (Figure S6H).
14. TLR4 (Toll-like receptor 4) up-regulates the activity of JNK (protein family) by phosphorylation.
  Evidence (PMID 28137827; Homo sapiens): Binding of S100A9 to TLR4 stimulates the phosphorylation of JNK, ERK1/2, and p38 MAPK, which leads to the activation of c-Jun, CREB, and NF-κB. Activation of neutrophils by S100A9 also proceeds via p38 MAPK, JNK, and ERK1/2 phosphorylation.
15. ERN1 (Serine/threonine-protein kinase/endoribonuclease IRE1) down-regulates the activity of JNK (protein family) (indirect).
  Evidence (PMID 31226023; Homo sapiens): The kinase activity of IRE1 also activates a signaling cascade that ultimately activates c-Jun N-terminal kinase (JNK)
16. 4-(2,3-dihydro-1,4-benzodioxin-6-yl)-3-[(5-nitro-2-thiazolyl)thio]-1H-1,2,4-triazol-5-one (chemical) down-regulates JNK (protein family) by chemical inhibition.
  Evidence (PMID 18922779; Homo sapiens; inferred from 70% of family members): Bi-78d3, dose-dependently inhibits the phosphorylation of jnk substrates both in vitro and in cell.
17. anthra[1,9-cd]pyrazol-6(2H)-one (chemical) down-regulates JNK (protein family) by chemical inhibition.
  Evidence (PMID 11717429; Homo sapiens; inferred from 70% of family members): We report the identification of an anthrapyrazolone series with significant jnk1, -2, and -3 (k(i) = 0.19 microm). To determine whether jnk activity is required for stress-induced translocation of bax to the mitochondria, we examined the effect of sp600125, a jnk inhibitor.